MNXR196288: 4,5:9,10-diseco-3-hydroxy-5,9,17-trioxoandrosta-1(10),2-diene-4-oate hydrolase ( (2Z,4Z)-2-hydroxyhexa-2,4-dienoate-forming)

Reaction: (2Z,4Z)-2-hydroxyhexa-2,4-dienoate + H(+) + 3-[(3aS,4S,7aS)-7a-methyl-1,5-dioxo-octahydro-1H-inden-4-yl]propanoate = (1E,2Z)-3-hydroxy-5,9,17-trioxo-4,5:9,10-disecoandrosta-1(10),2-dien-4-oate + H2O
Mass and charge balanced.
Compounds:
- (2Z,4Z)-2-hydroxyhexa-2,4-dienoate (MNXM1363906; chebi:63693), C6H7O3, charge -1, SMILES C/C=C\C=C(/O)C(=O)[O-]
- H(+) (MNXM1; mnx:PROTON), H, charge 1, SMILES [H+]
- 3-[(3aS,4S,7aS)-7a-methyl-1,5-dioxo-octahydro-1H-inden-4-yl]propanoate (MNXM5033; chebi:63692), C13H17O4, charge -1, SMILES C[C@]12CCC(=O)[C@@H](CCC(=O)[O-])[C@@H]1CCC2=O
- (1E,2Z)-3-hydroxy-5,9,17-trioxo-4,5:9,10-disecoandrosta-1(10),2-dien-4-oate (MNXM1371571; chebi:63690), C19H23O6, charge -1, SMILES C/C(=C\C=C(/O)C(=O)[O-])C(=O)CC[C@@H]1C(=O)CC[C@]2(C)C(=O)CC[C@@H]12
- H2O (WATER; mnx:WATER), H2O, charge 0, SMILES [H]O[H]
EC numbers: 3.7.1.17 (4,5-9,10-diseco-3-hydroxy-5,9,17-trioxoandrosta-1(10),2-diene-4-oate hydrolase)

The same reaction in each source database:
- KEGG R09883 (4,5:9,10-diseco-3-hydroxy-5,9,17-trioxoandrosta-1(10),2-diene-4-oate hydrolase ( (2Z,4Z)-2-hydroxyhexa-2,4-dienoate-forming)): 3-Hydroxy-5,9,17-trioxo-4,5:9,10-disecoandrosta-1(10),2-dien-4-oate + H2O <=> 3-[(3aS,4S,7aS)-7a-Methyl-1,5-dioxo-octahydro-1H-inden-4-yl]propanoate + (2Z,4Z)-2-Hydroxyhexa-2,4-dienoate
- MetaCyc RXN-12718: (1E,2Z)-3-hydroxy-5,9,17-trioxo-4,5:9,10-disecoandrosta-1 (10),2-dien-4-oate + H2O => 3-[(3aS,4S,7aS)-7a-methyl-1,5-dioxo-octahydro-1H-inden-4-yl]propanoate + (2Z,4Z)-2-hydroxyhexa-2,4-dienoate + H+
- Rhea 32035: (1E,2Z)-3-hydroxy-5,9,17-trioxo-4,5:9,10-disecoandrosta-1(10),2-dien-4-oate + H2O = 3-[(3aS,4S,7aS)-7a-methyl-1,5-dioxo-octahydro-1H-inden-4-yl]propanoate + (2Z,4Z)-2-hydroxyhexa-2,4-dienoate + H(+)
